Pathway figure: Coupling Polymerase Pausing and Chromatin Landscapes for Precise Regulation of Transcription
Paper: Coupling Polymerase Pausing and Chromatin Landscapes for Precise Regulation of Transcription. Daniel A. Gilchrist, et al. Biochim Biophys Acta. ;1819(7):700-706. PMC3371112, F1

Caption: A) Transcriptional activation at the S. cerevisiae PHO5 promoter proceeds through a series of ordered events: i) a signal (lightning bolt) leads to binding of transcription factor Pho4 to upstream activating sites (UAS) and removal of nucleosomes by chromatin remodelers (REMOD) permitting ii) recruitment of the transcription machinery and transcription initiation, followed directly by iii) productive RNA synthesis. Chromatin opening follows signaling.B) In contrast, activation of the Drosophila heat shock genes proceeds through a distinct pathway: i) GAGA recruits chromatin remodeler NURF to remove nucleosomes and open promoter chromatin, allowing ii) Pol II initiation and transition to the paused state, whereupon iii) an activating signal (lightning bolt) triggers pause release and productive RNA synthesis. Note that chromatin opening precedes signaling.
